EC 3.1.3.82: D-glycero-beta-D-manno-heptose 1,7-bisphosphate 7-phosphatase

Class: Hydrolases (EC 3.-.-.-) > Acting on ester bonds (EC 3.1.-.-) > Phosphoric monoester hydrolases (EC 3.1.3.-)
Reaction catalysed:
- D-glycero-beta-D-manno-heptose 1,7-bisphosphate + H2O = D-glycero-beta-D-manno-heptose 1-phosphate + phosphate
Rhea reactions: D-glycero-beta-D-manno-heptose 1,7-bisphosphate + H2O = D-glycero-beta-D-manno-heptose 1-phosphate + phosphate (RHEA:28518)
Comments:
- The enzyme is involved in biosynthesis of ADP-L-glycero-beta-D-manno-heptose, which is utilized for assembly of the lipopolysaccharide inner core in Gram-negative bacteria.
- In vitro the catalytic efficiency with the beta-anomer is 100-200-fold higher than with the alpha-anomer.
Cofactors recorded on its proteins: Mg(2+) (20), Zn(2+) (18), Mn(2+) (1), Co(2+) (1)
Pathways recorded on its proteins:
- Nucleotide-sugar biosynthesis; ADP-L-glycero-beta-D-manno-heptose biosynthesis; ADP-L-glycero-beta-D-manno-heptose from D-glycero-beta-D-manno-heptose 7-phosphate (21)
- Bacterial outer membrane biogenesis; LPS core biosynthesis (16)
- Bacterial outer membrane biogenesis; LOS core biosynthesis (4)

Swiss-Prot proteins (21 in 21 organisms):
- Bordetella bronchiseptica (strain ATCC BAA-588 / NCTC 13252 / RB50) (Alcaligenes bronchisepticus): BB4091 (Q7WG29)
- Escherichia coli (strain K12): gmhB (P63228)
- Escherichia coli O157:H7: gmhB (P63229)
- Escherichia coli O6:H1 (strain CFT073 / ATCC 700928 / UPEC): gmhB (Q8FKZ1)
- Haemophilus ducreyi (strain 35000HP / ATCC 700724): gmhB (Q7VL21)
- Haemophilus influenzae (strain ATCC 51907 / DSM 11121 / KW20 / Rd): gmhB (P46452)
- Helicobacter pylori (strain ATCC 700392 / 26695) (Campylobacter pylori): gmhB (O25531)
- Helicobacter pylori (strain J99 / ATCC 700824) (Campylobacter pylori J99): gmhB (Q9ZKY8)
- Mesorhizobium japonicum (strain LMG 29417 / CECT 9101 / MAFF 303099) (Mesorhizobium loti (strain MAFF 303099)): gmhB (Q98I56)
- Neisseria meningitidis serogroup A / serotype 4A (strain DSM 15465 / Z2491): gmhB (Q9JWE9)
- Neisseria meningitidis serogroup B (strain ATCC BAA-335 / MC58): gmhB (Q9JXI5)
- Pasteurella multocida (strain Pm70): gmhB (Q9CK98)
- Photorhabdus laumondii subsp. laumondii (strain DSM 15139 / CIP 105565 / TT01) (Photorhabdus luminescens subsp. laumondii): gmhB1 (Q7N8M1)
- Pseudomonas aeruginosa (strain ATCC 15692 / DSM 22644 / CIP 104116 / JCM 14847 / LMG 12228 / 1C / PRS 101 / PAO1): gmhB (Q9I7C0)
- Pseudomonas putida (strain ATCC 47054 / DSM 6125 / CFBP 8728 / NCIMB 11950 / KT2440): gmhB (Q88RS0)
- Rhodopseudomonas palustris (strain ATCC BAA-98 / CGA009): gmhB (Q6N2R1)
- Salmonella typhi: gmhB (Q8Z989)
- Salmonella typhimurium (strain LT2 / SGSC1412 / ATCC 700720): gmhB (Q8ZRM8)
- Shigella flexneri: gmhB (P63230)
- Vibrio cholerae serotype O1 (strain ATCC 39315 / El Tor Inaba N16961): gmhB (Q9KTJ4)
- Yersinia pestis: gmhB (Q8ZH37)
